Organism: Homo sapiens

Complexes listed under this subunit:
- [this subunit] x2 [PDB; PDB:4afx, PDB:4aju]

Subunit: SERPINA10